*Pentose and Glucuronate Interconversions in an unnamed organism
Subsystem of  (BioModels MODEL2408040003), a genome-scale metabolic model of an unnamed organism. It holds 4 reactions and 3 genes.

- ATP + D_Xylulose => ADP + H + D Xylulose 5 phosphate in the glycosome. xylulokinase (EC 2.7.1.17), encoded by LdBPK_360280.
- ATP + D_Ribulose => ADP + H + D Ribulose 5 phosphate in the glycosome. D-ribulokinase (EC 2.7.1.16), encoded by LdBPK_360060.
- ATP + L_Ribulose => ADP + H + L Ribulose 5 phosphate in the glycosome. L-ribulokinase (L-ribulose) (EC 2.7.1.16), encoded by LdBPK_360060.
- Nicotinamide adenine dinucleotide + D- xylitol <=> H + Nicotinamide adenine dinucleotide reduced + D_Xylulose in the cytosol. D xylulose reductase (EC 1.1.1.9), encoded by LdBPK_330530.